Pathway figure: Biological Mechanism on SIRT1/NLRP3/IL-18 Signaling Pathway of Acupuncture for Treatment of Ischemic Stroke with Center Poststroke Pain
Paper: Biological Mechanism on SIRT1/NLRP3/IL-18 Signaling Pathway of Acupuncture for Treatment of Ischemic Stroke with Center Poststroke Pain. Dan Zhou, et al. Comput Intell Neurosci. 2022;2022:8958742. PMC9439914, F2
Candidate Homo sapiens genes, from OCR of the figure and alias matching: DEK, ARX, DIP, MAK, HAL, AN
Candidate Mus musculus genes, from OCR of the figure and alias matching: Dek, act, am, Arx, da, Mak, wh, pr, Hal, fc, Br, ple, Iac

Caption: KEGG Pathview analysis of molecular signature of NLRP3 inflammasome signaling pathway, (a) Pathview analysis of siSIRT1 group compared to Control group; (b) Pathview analysis of NLRP3 reconstituted group compared to NLRP3 KO group; KEGG pathway analysis demonstrating upregulation or downregulation of multiple components of the complement pathway. Each box was one gene; the green boxes show the downregulated gene expression of mRNA while the red boxes show the upregulated gene expression.
